Ndp Tgfb1 mouse PMID:29715368
GO-CAM causal activity model. Organism: Mus musculus.

Activities:
1. activity of Ndp [PMID 29715368]
   occurs in: retina [PMID 29715368]
   is causally upstream of or within neuron apoptotic process [PMID 29715368]
2. activity of Tgfb1 [PMID 29715368]
   occurs in: retina [PMID 29715368]
   is causally upstream of or within neuron apoptotic process [PMID 29715368]
3. activity of Ndp [PMID 29715368]
   is causally upstream of or within retina vasculature development in camera-type eye [PMID 29715368]
4. activity of Tgfb1 [PMID 29715368]
   is causally upstream of or within retina vasculature development in camera-type eye [PMID 29715368]
5. activity of Tgfb1 [PMID 29715368]
   is causally upstream of or within canonical Wnt signaling pathway [PMID 29715368]
6. activity of Tgfb1 [PMID 29715368]
   is causally upstream of or within gene expression [PMID 29715368]
7. activity of Tgfb1 [PMID 29715368]
   is causally upstream of or within protein phosphorylation [PMID 29715368]
8. activity of Dkkl1 [PMID 29715368]
   is causally upstream of or within canonical Wnt signaling pathway [PMID 29715368]
9. activity of Ndp [PMID 29715368]
   is causally upstream of or within canonical Wnt signaling pathway [PMID 29715368]
10. activity of Ndp [PMID 29715368]
   is causally upstream of or within gene expression [PMID 29715368]
11. activity of Ndp [PMID 29715368]
   is causally upstream of or within transforming growth factor beta receptor signaling pathway [PMID 29715368]

Gene products: Dkkl1, Ndp, Tgfb1